MNXR198851: reaction in the MetaNetX namespace

Reaction: 2-Hexaprenyl-6-methoxyphenol (MNXM1369476) + CO2 (MNXM13) = H(+) (MNXM1) + 4-hydroxy-3-methoxy-5-(all-trans-hexaprenyl)benzoate (MNXM3166)
Mass and charge balanced.
Compounds:
- 2-Hexaprenyl-6-methoxyphenol (MNXM1369476; keggC:C05802), C37H56O2, charge 0, SMILES COC1=CC=CC(C/C=C(\C)CC/C=C(\C)CC/C=C(\C)CC/C=C(\C)CC/C=C(\C)CCC=C(C)C)=C1O
- CO2 (MNXM13; chebi:16526), CO2, charge 0, SMILES O=C=O
- H(+) (MNXM1; mnx:PROTON), H, charge 1, SMILES [H+]
- 4-hydroxy-3-methoxy-5-(all-trans-hexaprenyl)benzoate (MNXM3166; chebi:57916), C38H55O4, charge -1, SMILES COC1=CC(C(=O)[O-])=CC(C/C=C(\C)CC/C=C(\C)CC/C=C(\C)CC/C=C(\C)CC/C=C(\C)CCC=C(C)C)=C1O

The same reaction in each source database:
- KEGG R06866: 3-Hexaprenyl-4-hydroxy-5-methoxybenzoate <=> 2-Hexaprenyl-6-methoxyphenol + CO2
